Text mining of the figure suggests these Homo sapiens genes: TNF, TRADD, MYD88, TRAF6, RELA, CCND1, FADD

Caption: Fig. 1. The NF-κB pathway. NF-κB heterodimers (p50/RelA) are sequestered in the cytoplasm by IκB inhibitory proteins (IκBα). Stimulation by stress-inducing agents, or exposure to inflammatory cytokines, mitogens or a diverse array of bacterial and viral pathogens leads to the activation of signaling cascades converging on the IKK complex. Phosphorylation of IκBα by activated IKK is a signal for its ubiquitylation and proteasome-dependent degradation. Freed NF-κB dimers translocate to the nucleus where they bind to κB elements and activate the transcription of a variety of genes involved in the control of cell proliferation and survival, in the inflammatory and immune response, as well as autoregulatory genes, including IκBα itself. Signaling pathways are described in the text.
Paper: NEW EMBO MEMBER’S REVIEW. M.Gabriella Santoro, et al. EMBO J. 2003 Jun 2;22(11):2552-2560. PMC156764, F1
Pathway figure: NEW EMBO MEMBER’S REVIEW
